PPP2R5E (Homo sapiens): relations recorded in Comparative Toxicogenomics Database
Pathway Commons computed the links between genes from records about chemicals. Many just mean that two genes share a chemical or a treatment in the cited papers.

PPP2R5E controls expression of H2AX [PMID 25772433].
PPP2R5E has its expression controlled by CYP3A4 [PMID 33884520]; NOG [PMID 27188386].
PPP2R5E has its state changed by AQP7 [PMID 11972053, 32406909]; AQP9 [PMID 11972053, 19341753, 32406909]; AS3MT [PMID 28537708, 32406909]; CTSL [PMID 23968587, 32406909]; GSTO1 [PMID 16930657, 32406909]; PNP [PMID 12928150, 19248796, 32406909]; SLCO1B1 [PMID 16479312, 32406909].
PPP2R5E is affected by 2,2',4,4'-Tetrabromodiphenyl ether [PMID 31675489]; 3,3',5,5'-tetrabromobisphenol A [PMID 31675489]; Aflatoxin B2 alpha [PMID 30157460]; FR900359 [PMID 37730182]; Selenium [PMID 19244175]; aristolochic acid A [PMID 33212167]; arsenite(3-) [PMID 32406909]; atrazine [PMID 22378314]; benzo[a]pyrene [PMID 30157460]; benzo[a]pyrene diol epoxide I [PMID 19150397, 20018196]; benzo[e]pyrene [PMID 30157460]; bisphenol A [PMID 31601247, 31675489]; caffeine [PMID 35688186]; camptothecin [PMID 25772433]; copper(II) sulfate [PMID 19549813]; coumarin [PMID 35688186]; coumestrol [PMID 19167446]; dimethylarsinous acid [PMID 23487506]; disodium selenite [PMID 18175754]; dorsomorphin [PMID 27188386]; doxorubicin [PMID 29803840]; formaldehyde [PMID 23649840]; ivermectin [PMID 32959892]; methapyrilene [PMID 30157460]; ozone [PMID 35430440].
PPP2R5E is affected by paracetamol [PMID 21420995]; phenylmercury acetate [PMID 26272509, 27188386]; taurine [PMID 16579726]; valproic acid [PMID 23179753, 24383497, 26272509, 27188386, 28001369].
PPP2R5E is in a complex with G3BP1; PPP2CA.